OptFlux repository model iAI549: genome-scale metabolic model of an organism that the file does not name

The model has 555 reactions, 587 metabolites and 549 genes. Metabolites by compartment: cytosol 517, extra_organism 70.

Subsystems (reactions, genes):
- Amino Acid Metabolism: 138, 131
- Cofactor and Prostehtic Group Biosynthesis: 98, 78
- Nucleotide Metabolism: 83, 56
- Lipid Metabolism: 72, 21
- Energy Metabolism: 41, 181
- Exchange and demand reactions: 35, 0
- Transport: 33, 60
- GlycolysisGluconeogenesis: 14, 14
- Citrate Cycle  TCA: 9, 14
- Cell Envelope Biosynthesis: 9, 14
- Carbohydrate Metabolism: 8, 12
- Pentose Phosphate Pathway: 8, 7
- Cofactor and Prosthetic Group Biosynthesis: 5, 4
- Reactions with no subsystem: 1, 0
- Amino acid Metabolism: 1, 1

Biomass reaction Dehalococcoides CBDB1 biomass demand: 0.0001 Acetyl CoA + 0.0047 Adenosylcobalamin + 0.0958 L Alanine + 0.001 AMP + 0.0552 L Arginine + 0.045 L Asparagine + 0.045 L Aspartate + 85.5 ATP + 6e-06 Coenzyme A + 0.1063 CTP + 0.0172 L Cysteine + 0.0955 dATP + 0.0847 dCTP + 0.0019 dodecanoate C120 + 0.0847 dGTP + 0.0955 dTTP + 0.0471 Fatty acid Iso C170 + 0.0491 L Glutamine + 0.0491 L Glutamate + 0.1145 Glycine + 0.0154 glycogen + 0.1586 GTP + 85.5 H2O + 0.0865 Hexadecanoate n C160 + 0.0178 L Histidine + 0.0047 Homospermidine + 0.001 Icosanoate n C200 + 0.0545 L Isoleucine + 0.0845 L Leucine + 0.064 L Lysine + 0.0288 L Methionine + 0.0022 Nicotinamide adenine dinucleotide + 0.0001 Nicotinamide adenine dinucleotide reduced + 0.0001 Nicotinamide adenine dinucleotide phosphate + 0.0004 Nicotinamide adenine dinucleotide phosphate reduced + 0.0376 octadecanoate n C180 + 0.0007 octadecenoate n C181 + 0.0347 L Phenylalanine + 0.0415 L Proline + 0.0262 Putrescine + 0.0405 L Serine + 3e-06 Succinyl CoA + 0.0001 5 6 7 8 Tetrahydrofolate + 0.0473 L Threonine + 0.0107 L Tryptophan + 0.0154 tetradecanoate C140 + 0.0259 L Tyrosine + 0.0985 UTP + 0.0789 L Valine => 85.5 ADP + 85.5 H + 85.5 Phosphate